BioModels MODEL3632127506: Jablonsky2008_kinetic_model_of_dimeric_PSII (part 7 of 15)

Publication: PMID 18845578

This is a kinetic model of the dimeric photosystem II (PSII).
The model has partially based on the earlier model used for simulation of the flash-induced period-four damped oscillation of oxygen evolution and chlorophyll fluorescence (Jablonsky J and Lazar D (2008) Biophys J, 94: 2725-2736 pubmedID: 18178650 ). For short description of reactions and initial concentrations, see the notes in the model file. For explanation of the value of the rate constants, see: Lazar D (2003) J. theor. Biol. 220:469-503 pubmedID: 12623282 ; Jablonsky J and Lazar D, 2008 Biophys J, 94: 2725-2736 pubmedID: 18178650 and Jablonsky, Susila and Lazar, 2008, DOI: 10.1093/bioinformatics/btn530 pubmedID: 18845578 ).
In this model the hypothetic cooperation in the water splitting is considered as the cross-backward-oxidation of the P680 (in the PSII which is already in the S2-state) by [YZoxS1] (in the PSII in which the S1-S2 transition is not finished). The cooperation (between compartment1 = 1st PSII and compartment2 = 2nd PSII) is the best explanation of the second turnover of PSII induced by short flashes which is available now. We concluded that the double turnover of the PSII induced by short flashes is caused either by the cooperation in the water splitting or our knowledge of the main pathway of the electron transport through the PSII is incomplete and besides D1-Y161, other cofactor which enables oxidation of the special chlorophyll pair (P680), e.g., L-Y34, must be considered.
The oxygen signal in the model is defined as a maximum of the sum of concentrations of the model forms in the iS3Yp-state (handled in MATLAB). This version of model cannot be used for simulation of the chlorophyll fluorescence because for simplicity the reactions behind the loss of excited state are not considered.
The meaning of the particular letters in the model is as follows: P – P680 (special chlorophyll pair), H – pheophytin, A – QA (the first quinone electron acceptor), B – QB (the second quinone electron acceptor), PQ – oxidized plastoquinone molecules in the PQ pool, PQH – reduced and protonated PQ molecules in the PQ pool, Y/Yp – reduced/oxidized state of tyrosine 161-D1, YD/YDox – reduced/oxidized state of tyrosine 160-D2, Sn (n = 0, 1, 2, 3) – the S-states of oxygen evolving complex (OEC), iSn (n = 0, 1, 2, 3) – the intermediate S-states of OEC.
All reactions describing electron transport through PSII entered into the model are assumed to be first order reactions with respect to one reactant and are defined as mass action reactions. Cooperation between photosystem II within dimer in the water splitting is described by the second order kinetics. This approach shows that the second order kinetics used for description of oxidation of the tyrosine D1-Y161 in the multi-units PSII model can be in this case justified.
two compartments => two photosystems II connected by cooperation in the water splitting
initial conditions:
S1=100%,
YDox=89%
PHABm = 0.25
PHAB = 0.75
list of reactions (compartments 1 and 2):
R1-R144 ... excitation
R145- R180... charge separation_open
R181- R216... charge separation_closed
R217-R324 ... charge stabilisation
R325-R360 ... recombination PpHm (P680+pheophytin-)
R361-R396... recombination PpAm (P680+QA-)
R397-R399 ... recombination S2Am (S2-state of OEC and QA-)
R400-R471 ... electron transfer from QA to QB
R472-R543 ... electron transfer from QA to QB-
R544-R687 ... exchange of double reduced QB by free plastoquinone molecule from the PQ pool
R688 ... Ox/red PQ and PQH
R689-R700 ... reduction of Pp by Yz in S0
R701-R712 ... reduction of Pp by Yz in S1
R713-R724 ... reduction of Pp by Yz in S2
R725-R736 ... reduction of Pp by Yz in S3
R737-R784 ... formation of the intermediated S-states iS0,1,2, 3
R785-R832 ... electron donation from OEC to YZox during the S0->S1, S1->S2, S2->S3, S3->S0 transitions (Kok cycle)
R833-R850 ... YD oxidation by S3/S2 state of OEC; YDox reduction by S0 state of OEC
R1701-R1750 ... cooperation between 1st and 2nd PSII

613. R613_1_1: S3YPHAmBmm_1_1 [compartment_1_1] + PQ_1_1 [compartment_1_1] <=> S3YPHAmB_1_1 [compartment_1_1] + PQH_1_1 [compartment_1_1]
   rate = k1_613 * S3YPHAmBmm_1_1 * PQ_1_1 - k2_613 * S3YPHAmB_1_1 * PQH_1_1
   with k1_613 = 250, k2_613 = 2.5
614. R614_1_1: S3YpPHAmBmm_1_1 [compartment_1_1] + PQ_1_1 [compartment_1_1] <=> S3YpPHAmB_1_1 [compartment_1_1] + PQH_1_1 [compartment_1_1]
   rate = k1_614 * S3YpPHAmBmm_1_1 * PQ_1_1 - k2_614 * S3YpPHAmB_1_1 * PQH_1_1
   with k1_614 = 250, k2_614 = 2.5
615. R615_1_1: iS3YpPHAmBmm_1_1 [compartment_1_1] + PQ_1_1 [compartment_1_1] <=> iS3YpPHAmB_1_1 [compartment_1_1] + PQH_1_1 [compartment_1_1]
   rate = k1_615 * iS3YpPHAmBmm_1_1 * PQ_1_1 - k2_615 * iS3YpPHAmB_1_1 * PQH_1_1
   with k1_615 = 250, k2_615 = 2.5
616. R616_1_1: S0YPHmABmm_1_1 [compartment_1_1] + PQ_1_1 [compartment_1_1] <=> S0YPHmAB_1_1 [compartment_1_1] + PQH_1_1 [compartment_1_1]
   rate = k1_616 * S0YPHmABmm_1_1 * PQ_1_1 - k2_616 * S0YPHmAB_1_1 * PQH_1_1
   with k1_616 = 250, k2_616 = 2.5
617. R617_1_1: S0YpPHmABmm_1_1 [compartment_1_1] + PQ_1_1 [compartment_1_1] <=> S0YpPHmAB_1_1 [compartment_1_1] + PQH_1_1 [compartment_1_1]
   rate = k1_617 * S0YpPHmABmm_1_1 * PQ_1_1 - k2_617 * S0YpPHmAB_1_1 * PQH_1_1
   with k1_617 = 250, k2_617 = 2.5
618. R618_1_1: iS0YpPHmABmm_1_1 [compartment_1_1] + PQ_1_1 [compartment_1_1] <=> iS0YpPHmAB_1_1 [compartment_1_1] + PQH_1_1 [compartment_1_1]
   rate = k1_618 * iS0YpPHmABmm_1_1 * PQ_1_1 - k2_618 * iS0YpPHmAB_1_1 * PQH_1_1
   with k1_618 = 250, k2_618 = 2.5
619. R619_1_1: S1YPHmABmm_1_1 [compartment_1_1] + PQ_1_1 [compartment_1_1] <=> S1YPHmAB_1_1 [compartment_1_1] + PQH_1_1 [compartment_1_1]
   rate = k1_619 * S1YPHmABmm_1_1 * PQ_1_1 - k2_619 * S1YPHmAB_1_1 * PQH_1_1
   with k1_619 = 250, k2_619 = 2.5
620. R620_1_1: S1YpPHmABmm_1_1 [compartment_1_1] + PQ_1_1 [compartment_1_1] <=> S1YpPHmAB_1_1 [compartment_1_1] + PQH_1_1 [compartment_1_1]
   rate = k1_620 * S1YpPHmABmm_1_1 * PQ_1_1 - k2_620 * S1YpPHmAB_1_1 * PQH_1_1
   with k1_620 = 250, k2_620 = 2.5
621. R621_1_1: iS1YpPHmABmm_1_1 [compartment_1_1] + PQ_1_1 [compartment_1_1] <=> iS1YpPHmAB_1_1 [compartment_1_1] + PQH_1_1 [compartment_1_1]
   rate = k1_621 * iS1YpPHmABmm_1_1 * PQ_1_1 - k2_621 * iS1YpPHmAB_1_1 * PQH_1_1
   with k1_621 = 250, k2_621 = 2.5
622. R622_1_1: S2YPHmABmm_1_1 [compartment_1_1] + PQ_1_1 [compartment_1_1] <=> S2YPHmAB_1_1 [compartment_1_1] + PQH_1_1 [compartment_1_1]
   rate = k1_622 * S2YPHmABmm_1_1 * PQ_1_1 - k2_622 * S2YPHmAB_1_1 * PQH_1_1
   with k1_622 = 250, k2_622 = 2.5
623. R623_1_1: S2YpPHmABmm_1_1 [compartment_1_1] + PQ_1_1 [compartment_1_1] <=> S2YpPHmAB_1_1 [compartment_1_1] + PQH_1_1 [compartment_1_1]
   rate = k1_623 * S2YpPHmABmm_1_1 * PQ_1_1 - k2_623 * S2YpPHmAB_1_1 * PQH_1_1
   with k1_623 = 250, k2_623 = 2.5
624. R624_1_1: iS2YpPHmABmm_1_1 [compartment_1_1] + PQ_1_1 [compartment_1_1] <=> iS2YpPHmAB_1_1 [compartment_1_1] + PQH_1_1 [compartment_1_1]
   rate = k1_624 * iS2YpPHmABmm_1_1 * PQ_1_1 - k2_624 * iS2YpPHmAB_1_1 * PQH_1_1
   with k1_624 = 250, k2_624 = 2.5
625. R625_1_1: S3YPHmABmm_1_1 [compartment_1_1] + PQ_1_1 [compartment_1_1] <=> S3YPHmAB_1_1 [compartment_1_1] + PQH_1_1 [compartment_1_1]
   rate = k1_625 * S3YPHmABmm_1_1 * PQ_1_1 - k2_625 * S3YPHmAB_1_1 * PQH_1_1
   with k1_625 = 250, k2_625 = 2.5
626. R626_1_1: S3YpPHmABmm_1_1 [compartment_1_1] + PQ_1_1 [compartment_1_1] <=> S3YpPHmAB_1_1 [compartment_1_1] + PQH_1_1 [compartment_1_1]
   rate = k1_626 * S3YpPHmABmm_1_1 * PQ_1_1 - k2_626 * S3YpPHmAB_1_1 * PQH_1_1
   with k1_626 = 250, k2_626 = 2.5
627. R627_1_1: iS3YpPHmABmm_1_1 [compartment_1_1] + PQ_1_1 [compartment_1_1] <=> iS3YpPHmAB_1_1 [compartment_1_1] + PQH_1_1 [compartment_1_1]
   rate = k1_627 * iS3YpPHmABmm_1_1 * PQ_1_1 - k2_627 * iS3YpPHmAB_1_1 * PQH_1_1
   with k1_627 = 250, k2_627 = 2.5
628. R628_1_1: S0YPeHAmBmm_1_1 [compartment_1_1] + PQ_1_1 [compartment_1_1] <=> S0YPeHAmB_1_1 [compartment_1_1] + PQH_1_1 [compartment_1_1]
   rate = k1_628 * S0YPeHAmBmm_1_1 * PQ_1_1 - k2_628 * S0YPeHAmB_1_1 * PQH_1_1
   with k1_628 = 250, k2_628 = 2.5
629. R629_1_1: S0YpPeHAmBmm_1_1 [compartment_1_1] + PQ_1_1 [compartment_1_1] <=> S0YpPeHAmB_1_1 [compartment_1_1] + PQH_1_1 [compartment_1_1]
   rate = k1_629 * S0YpPeHAmBmm_1_1 * PQ_1_1 - k2_629 * S0YpPeHAmB_1_1 * PQH_1_1
   with k1_629 = 250, k2_629 = 2.5
630. R630_1_1: iS0YpPeHAmBmm_1_1 [compartment_1_1] + PQ_1_1 [compartment_1_1] <=> iS0YpPeHAmB_1_1 [compartment_1_1] + PQH_1_1 [compartment_1_1]
   rate = k1_630 * iS0YpPeHAmBmm_1_1 * PQ_1_1 - k2_630 * iS0YpPeHAmB_1_1 * PQH_1_1
   with k1_630 = 250, k2_630 = 2.5
631. R631_1_1: S1YPeHAmBmm_1_1 [compartment_1_1] + PQ_1_1 [compartment_1_1] <=> S1YPeHAmB_1_1 [compartment_1_1] + PQH_1_1 [compartment_1_1]
   rate = k1_631 * S1YPeHAmBmm_1_1 * PQ_1_1 - k2_631 * S1YPeHAmB_1_1 * PQH_1_1
   with k1_631 = 250, k2_631 = 2.5
632. R632_1_1: S1YpPeHAmBmm_1_1 [compartment_1_1] + PQ_1_1 [compartment_1_1] <=> S1YpPeHAmB_1_1 [compartment_1_1] + PQH_1_1 [compartment_1_1]
   rate = k1_632 * S1YpPeHAmBmm_1_1 * PQ_1_1 - k2_632 * S1YpPeHAmB_1_1 * PQH_1_1
   with k1_632 = 250, k2_632 = 2.5
633. R633_1_1: iS1YpPeHAmBmm_1_1 [compartment_1_1] + PQ_1_1 [compartment_1_1] <=> iS1YpPeHAmB_1_1 [compartment_1_1] + PQH_1_1 [compartment_1_1]
   rate = k1_633 * iS1YpPeHAmBmm_1_1 * PQ_1_1 - k2_633 * iS1YpPeHAmB_1_1 * PQH_1_1
   with k1_633 = 250, k2_633 = 2.5
634. R634_1_1: S2YPeHAmBmm_1_1 [compartment_1_1] + PQ_1_1 [compartment_1_1] <=> S2YPeHAmB_1_1 [compartment_1_1] + PQH_1_1 [compartment_1_1]
   rate = k1_634 * S2YPeHAmBmm_1_1 * PQ_1_1 - k2_634 * S2YPeHAmB_1_1 * PQH_1_1
   with k1_634 = 250, k2_634 = 2.5
635. R635_1_1: S2YpPeHAmBmm_1_1 [compartment_1_1] + PQ_1_1 [compartment_1_1] <=> S2YpPeHAmB_1_1 [compartment_1_1] + PQH_1_1 [compartment_1_1]
   rate = k1_635 * S2YpPeHAmBmm_1_1 * PQ_1_1 - k2_635 * S2YpPeHAmB_1_1 * PQH_1_1
   with k1_635 = 250, k2_635 = 2.5
636. R636_1_1: iS2YpPeHAmBmm_1_1 [compartment_1_1] + PQ_1_1 [compartment_1_1] <=> iS2YpPeHAmB_1_1 [compartment_1_1] + PQH_1_1 [compartment_1_1]
   rate = k1_636 * iS2YpPeHAmBmm_1_1 * PQ_1_1 - k2_636 * iS2YpPeHAmB_1_1 * PQH_1_1
   with k1_636 = 250, k2_636 = 2.5
637. R637_1_1: S3YPeHAmBmm_1_1 [compartment_1_1] + PQ_1_1 [compartment_1_1] <=> S3YPeHAmB_1_1 [compartment_1_1] + PQH_1_1 [compartment_1_1]
   rate = k1_637 * S3YPeHAmBmm_1_1 * PQ_1_1 - k2_637 * S3YPeHAmB_1_1 * PQH_1_1
   with k1_637 = 250, k2_637 = 2.5
638. R638_1_1: S3YpPeHAmBmm_1_1 [compartment_1_1] + PQ_1_1 [compartment_1_1] <=> S3YpPeHAmB_1_1 [compartment_1_1] + PQH_1_1 [compartment_1_1]
   rate = k1_638 * S3YpPeHAmBmm_1_1 * PQ_1_1 - k2_638 * S3YpPeHAmB_1_1 * PQH_1_1
   with k1_638 = 250, k2_638 = 2.5
639. R639_1_1: iS3YpPeHAmBmm_1_1 [compartment_1_1] + PQ_1_1 [compartment_1_1] <=> iS3YpPeHAmB_1_1 [compartment_1_1] + PQH_1_1 [compartment_1_1]
   rate = k1_639 * iS3YpPeHAmBmm_1_1 * PQ_1_1 - k2_639 * iS3YpPeHAmB_1_1 * PQH_1_1
   with k1_639 = 250, k2_639 = 2.5
640. R640_1_1: S0YPpHmAmBmm_1_1 [compartment_1_1] + PQ_1_1 [compartment_1_1] <=> S0YPpHmAmB_1_1 [compartment_1_1] + PQH_1_1 [compartment_1_1]
   rate = k1_640 * S0YPpHmAmBmm_1_1 * PQ_1_1 - k2_640 * S0YPpHmAmB_1_1 * PQH_1_1
   with k1_640 = 250, k2_640 = 2.5
641. R641_1_1: S0YpPpHmAmBmm_1_1 [compartment_1_1] + PQ_1_1 [compartment_1_1] <=> S0YpPpHmAmB_1_1 [compartment_1_1] + PQH_1_1 [compartment_1_1]
   rate = k1_641 * S0YpPpHmAmBmm_1_1 * PQ_1_1 - k2_641 * S0YpPpHmAmB_1_1 * PQH_1_1
   with k1_641 = 250, k2_641 = 2.5
642. R642_1_1: iS0YpPpHmAmBmm_1_1 [compartment_1_1] + PQ_1_1 [compartment_1_1] <=> iS0YpPpHmAmB_1_1 [compartment_1_1] + PQH_1_1 [compartment_1_1]
   rate = k1_642 * iS0YpPpHmAmBmm_1_1 * PQ_1_1 - k2_642 * iS0YpPpHmAmB_1_1 * PQH_1_1
   with k1_642 = 250, k2_642 = 2.5
643. R643_1_1: S1YPpHmAmBmm_1_1 [compartment_1_1] + PQ_1_1 [compartment_1_1] <=> S1YPpHmAmB_1_1 [compartment_1_1] + PQH_1_1 [compartment_1_1]
   rate = k1_643 * S1YPpHmAmBmm_1_1 * PQ_1_1 - k2_643 * S1YPpHmAmB_1_1 * PQH_1_1
   with k1_643 = 250, k2_643 = 2.5
644. R644_1_1: S1YpPpHmAmBmm_1_1 [compartment_1_1] + PQ_1_1 [compartment_1_1] <=> S1YpPpHmAmB_1_1 [compartment_1_1] + PQH_1_1 [compartment_1_1]
   rate = k1_644 * S1YpPpHmAmBmm_1_1 * PQ_1_1 - k2_644 * S1YpPpHmAmB_1_1 * PQH_1_1
   with k1_644 = 250, k2_644 = 2.5
645. R645_1_1: iS1YpPpHmAmBmm_1_1 [compartment_1_1] + PQ_1_1 [compartment_1_1] <=> iS1YpPpHmAmB_1_1 [compartment_1_1] + PQH_1_1 [compartment_1_1]
   rate = k1_645 * iS1YpPpHmAmBmm_1_1 * PQ_1_1 - k2_645 * iS1YpPpHmAmB_1_1 * PQH_1_1
   with k1_645 = 250, k2_645 = 2.5
646. R646_1_1: S2YPpHmAmBmm_1_1 [compartment_1_1] + PQ_1_1 [compartment_1_1] <=> S2YPpHmAmB_1_1 [compartment_1_1] + PQH_1_1 [compartment_1_1]
   rate = k1_646 * S2YPpHmAmBmm_1_1 * PQ_1_1 - k2_646 * S2YPpHmAmB_1_1 * PQH_1_1
   with k1_646 = 250, k2_646 = 2.5
647. R647_1_1: S2YpPpHmAmBmm_1_1 [compartment_1_1] + PQ_1_1 [compartment_1_1] <=> S2YpPpHmAmB_1_1 [compartment_1_1] + PQH_1_1 [compartment_1_1]
   rate = k1_647 * S2YpPpHmAmBmm_1_1 * PQ_1_1 - k2_647 * S2YpPpHmAmB_1_1 * PQH_1_1
   with k1_647 = 250, k2_647 = 2.5
648. R648_1_1: iS2YpPpHmAmBmm_1_1 [compartment_1_1] + PQ_1_1 [compartment_1_1] <=> iS2YpPpHmAmB_1_1 [compartment_1_1] + PQH_1_1 [compartment_1_1]
   rate = k1_648 * iS2YpPpHmAmBmm_1_1 * PQ_1_1 - k2_648 * iS2YpPpHmAmB_1_1 * PQH_1_1
   with k1_648 = 250, k2_648 = 2.5
649. R649_1_1: S3YPpHmAmBmm_1_1 [compartment_1_1] + PQ_1_1 [compartment_1_1] <=> S3YPpHmAmB_1_1 [compartment_1_1] + PQH_1_1 [compartment_1_1]
   rate = k1_649 * S3YPpHmAmBmm_1_1 * PQ_1_1 - k2_649 * S3YPpHmAmB_1_1 * PQH_1_1
   with k1_649 = 250, k2_649 = 2.5
650. R650_1_1: S3YpPpHmAmBmm_1_1 [compartment_1_1] + PQ_1_1 [compartment_1_1] <=> S3YpPpHmAmB_1_1 [compartment_1_1] + PQH_1_1 [compartment_1_1]
   rate = k1_650 * S3YpPpHmAmBmm_1_1 * PQ_1_1 - k2_650 * S3YpPpHmAmB_1_1 * PQH_1_1
   with k1_650 = 250, k2_650 = 2.5
651. R651_1_1: iS3YpPpHmAmBmm_1_1 [compartment_1_1] + PQ_1_1 [compartment_1_1] <=> iS3YpPpHmAmB_1_1 [compartment_1_1] + PQH_1_1 [compartment_1_1]
   rate = k1_651 * iS3YpPpHmAmBmm_1_1 * PQ_1_1 - k2_651 * iS3YpPpHmAmB_1_1 * PQH_1_1
   with k1_651 = 250, k2_651 = 2.5
652. R652_1_1: S0YPHmAmBmm_1_1 [compartment_1_1] + PQ_1_1 [compartment_1_1] <=> S0YPHmAmB_1_1 [compartment_1_1] + PQH_1_1 [compartment_1_1]
   rate = k1_652 * S0YPHmAmBmm_1_1 * PQ_1_1 - k2_652 * S0YPHmAmB_1_1 * PQH_1_1
   with k1_652 = 250, k2_652 = 2.5
653. R653_1_1: S0YpPHmAmBmm_1_1 [compartment_1_1] + PQ_1_1 [compartment_1_1] <=> S0YpPHmAmB_1_1 [compartment_1_1] + PQH_1_1 [compartment_1_1]
   rate = k1_653 * S0YpPHmAmBmm_1_1 * PQ_1_1 - k2_653 * S0YpPHmAmB_1_1 * PQH_1_1
   with k1_653 = 250, k2_653 = 2.5
654. R654_1_1: iS0YpPHmAmBmm_1_1 [compartment_1_1] + PQ_1_1 [compartment_1_1] <=> iS0YpPHmAmB_1_1 [compartment_1_1] + PQH_1_1 [compartment_1_1]
   rate = k1_654 * iS0YpPHmAmBmm_1_1 * PQ_1_1 - k2_654 * iS0YpPHmAmB_1_1 * PQH_1_1
   with k1_654 = 250, k2_654 = 2.5
655. R655_1_1: S1YPHmAmBmm_1_1 [compartment_1_1] + PQ_1_1 [compartment_1_1] <=> S1YPHmAmB_1_1 [compartment_1_1] + PQH_1_1 [compartment_1_1]
   rate = k1_655 * S1YPHmAmBmm_1_1 * PQ_1_1 - k2_655 * S1YPHmAmB_1_1 * PQH_1_1
   with k1_655 = 250, k2_655 = 2.5
656. R656_1_1: S1YpPHmAmBmm_1_1 [compartment_1_1] + PQ_1_1 [compartment_1_1] <=> S1YpPHmAmB_1_1 [compartment_1_1] + PQH_1_1 [compartment_1_1]
   rate = k1_656 * S1YpPHmAmBmm_1_1 * PQ_1_1 - k2_656 * S1YpPHmAmB_1_1 * PQH_1_1
   with k1_656 = 250, k2_656 = 2.5
657. R657_1_1: iS1YpPHmAmBmm_1_1 [compartment_1_1] + PQ_1_1 [compartment_1_1] <=> iS1YpPHmAmB_1_1 [compartment_1_1] + PQH_1_1 [compartment_1_1]
   rate = k1_657 * iS1YpPHmAmBmm_1_1 * PQ_1_1 - k2_657 * iS1YpPHmAmB_1_1 * PQH_1_1
   with k1_657 = 250, k2_657 = 2.5
658. R658_1_1: S2YPHmAmBmm_1_1 [compartment_1_1] + PQ_1_1 [compartment_1_1] <=> S2YPHmAmB_1_1 [compartment_1_1] + PQH_1_1 [compartment_1_1]
   rate = k1_658 * S2YPHmAmBmm_1_1 * PQ_1_1 - k2_658 * S2YPHmAmB_1_1 * PQH_1_1
   with k1_658 = 250, k2_658 = 2.5
659. R659_1_1: S2YpPHmAmBmm_1_1 [compartment_1_1] + PQ_1_1 [compartment_1_1] <=> S2YpPHmAmB_1_1 [compartment_1_1] + PQH_1_1 [compartment_1_1]
   rate = k1_659 * S2YpPHmAmBmm_1_1 * PQ_1_1 - k2_659 * S2YpPHmAmB_1_1 * PQH_1_1
   with k1_659 = 250, k2_659 = 2.5
660. R660_1_1: iS2YpPHmAmBmm_1_1 [compartment_1_1] + PQ_1_1 [compartment_1_1] <=> iS2YpPHmAmB_1_1 [compartment_1_1] + PQH_1_1 [compartment_1_1]
   rate = k1_660 * iS2YpPHmAmBmm_1_1 * PQ_1_1 - k2_660 * iS2YpPHmAmB_1_1 * PQH_1_1
   with k1_660 = 250, k2_660 = 2.5
661. R661_1_1: S3YPHmAmBmm_1_1 [compartment_1_1] + PQ_1_1 [compartment_1_1] <=> S3YPHmAmB_1_1 [compartment_1_1] + PQH_1_1 [compartment_1_1]
   rate = k1_661 * S3YPHmAmBmm_1_1 * PQ_1_1 - k2_661 * S3YPHmAmB_1_1 * PQH_1_1
   with k1_661 = 250, k2_661 = 2.5
662. R662_1_1: S3YpPHmAmBmm_1_1 [compartment_1_1] + PQ_1_1 [compartment_1_1] <=> S3YpPHmAmB_1_1 [compartment_1_1] + PQH_1_1 [compartment_1_1]
   rate = k1_662 * S3YpPHmAmBmm_1_1 * PQ_1_1 - k2_662 * S3YpPHmAmB_1_1 * PQH_1_1
   with k1_662 = 250, k2_662 = 2.5
663. R663_1_1: iS3YpPHmAmBmm_1_1 [compartment_1_1] + PQ_1_1 [compartment_1_1] <=> iS3YpPHmAmB_1_1 [compartment_1_1] + PQH_1_1 [compartment_1_1]
   rate = k1_663 * iS3YpPHmAmBmm_1_1 * PQ_1_1 - k2_663 * iS3YpPHmAmB_1_1 * PQH_1_1
   with k1_663 = 250, k2_663 = 2.5
664. R664_1_1: S0YPeHmAmBmm_1_1 [compartment_1_1] + PQ_1_1 [compartment_1_1] <=> S0YPeHmAmB_1_1 [compartment_1_1] + PQH_1_1 [compartment_1_1]
   rate = k1_664 * S0YPeHmAmBmm_1_1 * PQ_1_1 - k2_664 * S0YPeHmAmB_1_1 * PQH_1_1
   with k1_664 = 250, k2_664 = 2.5
665. R665_1_1: S0YpPeHmAmBmm_1_1 [compartment_1_1] + PQ_1_1 [compartment_1_1] <=> S0YpPeHmAmB_1_1 [compartment_1_1] + PQH_1_1 [compartment_1_1]
   rate = k1_665 * S0YpPeHmAmBmm_1_1 * PQ_1_1 - k2_665 * S0YpPeHmAmB_1_1 * PQH_1_1
   with k1_665 = 250, k2_665 = 2.5
666. R666_1_1: iS0YpPeHmAmBmm_1_1 [compartment_1_1] + PQ_1_1 [compartment_1_1] <=> iS0YpPeHmAmB_1_1 [compartment_1_1] + PQH_1_1 [compartment_1_1]
   rate = k1_666 * iS0YpPeHmAmBmm_1_1 * PQ_1_1 - k2_666 * iS0YpPeHmAmB_1_1 * PQH_1_1
   with k1_666 = 250, k2_666 = 2.5
667. R667_1_1: S1YPeHmAmBmm_1_1 [compartment_1_1] + PQ_1_1 [compartment_1_1] <=> S1YPeHmAmB_1_1 [compartment_1_1] + PQH_1_1 [compartment_1_1]
   rate = k1_667 * S1YPeHmAmBmm_1_1 * PQ_1_1 - k2_667 * S1YPeHmAmB_1_1 * PQH_1_1
   with k1_667 = 250, k2_667 = 2.5
668. R668_1_1: S1YpPeHmAmBmm_1_1 [compartment_1_1] + PQ_1_1 [compartment_1_1] <=> S1YpPeHmAmB_1_1 [compartment_1_1] + PQH_1_1 [compartment_1_1]
   rate = k1_668 * S1YpPeHmAmBmm_1_1 * PQ_1_1 - k2_668 * S1YpPeHmAmB_1_1 * PQH_1_1
   with k1_668 = 250, k2_668 = 2.5
669. R669_1_1: iS1YpPeHmAmBmm_1_1 [compartment_1_1] + PQ_1_1 [compartment_1_1] <=> iS1YpPeHmAmB_1_1 [compartment_1_1] + PQH_1_1 [compartment_1_1]
   rate = k1_669 * iS1YpPeHmAmBmm_1_1 * PQ_1_1 - k2_669 * iS1YpPeHmAmB_1_1 * PQH_1_1
   with k1_669 = 250, k2_669 = 2.5
670. R670_1_1: S2YPeHmAmBmm_1_1 [compartment_1_1] + PQ_1_1 [compartment_1_1] <=> S2YPeHmAmB_1_1 [compartment_1_1] + PQH_1_1 [compartment_1_1]
   rate = k1_670 * S2YPeHmAmBmm_1_1 * PQ_1_1 - k2_670 * S2YPeHmAmB_1_1 * PQH_1_1
   with k1_670 = 250, k2_670 = 2.5
671. R671_1_1: S2YpPeHmAmBmm_1_1 [compartment_1_1] + PQ_1_1 [compartment_1_1] <=> S2YpPeHmAmB_1_1 [compartment_1_1] + PQH_1_1 [compartment_1_1]
   rate = k1_671 * S2YpPeHmAmBmm_1_1 * PQ_1_1 - k2_671 * S2YpPeHmAmB_1_1 * PQH_1_1
   with k1_671 = 250, k2_671 = 2.5
672. R672_1_1: iS2YpPeHmAmBmm_1_1 [compartment_1_1] + PQ_1_1 [compartment_1_1] <=> iS2YpPeHmAmB_1_1 [compartment_1_1] + PQH_1_1 [compartment_1_1]
   rate = k1_672 * iS2YpPeHmAmBmm_1_1 * PQ_1_1 - k2_672 * iS2YpPeHmAmB_1_1 * PQH_1_1
   with k1_672 = 250, k2_672 = 2.5
673. R673_1_1: S3YPeHmAmBmm_1_1 [compartment_1_1] + PQ_1_1 [compartment_1_1] <=> S3YPeHmAmB_1_1 [compartment_1_1] + PQH_1_1 [compartment_1_1]
   rate = k1_673 * S3YPeHmAmBmm_1_1 * PQ_1_1 - k2_673 * S3YPeHmAmB_1_1 * PQH_1_1
   with k1_673 = 250, k2_673 = 2.5
674. R674_1_1: S3YpPeHmAmBmm_1_1 [compartment_1_1] + PQ_1_1 [compartment_1_1] <=> S3YpPeHmAmB_1_1 [compartment_1_1] + PQH_1_1 [compartment_1_1]
   rate = k1_674 * S3YpPeHmAmBmm_1_1 * PQ_1_1 - k2_674 * S3YpPeHmAmB_1_1 * PQH_1_1
   with k1_674 = 250, k2_674 = 2.5
675. R675_1_1: iS3YpPeHmAmBmm_1_1 [compartment_1_1] + PQ_1_1 [compartment_1_1] <=> iS3YpPeHmAmB_1_1 [compartment_1_1] + PQH_1_1 [compartment_1_1]
   rate = k1_675 * iS3YpPeHmAmBmm_1_1 * PQ_1_1 - k2_675 * iS3YpPeHmAmB_1_1 * PQH_1_1
   with k1_675 = 250, k2_675 = 2.5
676. R676_1_1: S0YPeHmABmm_1_1 [compartment_1_1] + PQ_1_1 [compartment_1_1] <=> S0YPeHmAB_1_1 [compartment_1_1] + PQH_1_1 [compartment_1_1]
   rate = k1_676 * S0YPeHmABmm_1_1 * PQ_1_1 - k2_676 * S0YPeHmAB_1_1 * PQH_1_1
   with k1_676 = 250, k2_676 = 2.5
677. R677_1_1: S0YpPeHmABmm_1_1 [compartment_1_1] + PQ_1_1 [compartment_1_1] <=> S0YpPeHmAB_1_1 [compartment_1_1] + PQH_1_1 [compartment_1_1]
   rate = k1_677 * S0YpPeHmABmm_1_1 * PQ_1_1 - k2_677 * S0YpPeHmAB_1_1 * PQH_1_1
   with k1_677 = 250, k2_677 = 2.5
678. R678_1_1: iS0YpPeHmABmm_1_1 [compartment_1_1] + PQ_1_1 [compartment_1_1] <=> iS0YpPeHmAB_1_1 [compartment_1_1] + PQH_1_1 [compartment_1_1]
   rate = k1_678 * iS0YpPeHmABmm_1_1 * PQ_1_1 - k2_678 * iS0YpPeHmAB_1_1 * PQH_1_1
   with k1_678 = 250, k2_678 = 2.5
679. R679_1_1: S1YPeHmABmm_1_1 [compartment_1_1] + PQ_1_1 [compartment_1_1] <=> S1YPeHmAB_1_1 [compartment_1_1] + PQH_1_1 [compartment_1_1]
   rate = k1_679 * S1YPeHmABmm_1_1 * PQ_1_1 - k2_679 * S1YPeHmAB_1_1 * PQH_1_1
   with k1_679 = 250, k2_679 = 2.5
680. R680_1_1: S1YpPeHmABmm_1_1 [compartment_1_1] + PQ_1_1 [compartment_1_1] <=> S1YpPeHmAB_1_1 [compartment_1_1] + PQH_1_1 [compartment_1_1]
   rate = k1_680 * S1YpPeHmABmm_1_1 * PQ_1_1 - k2_680 * S1YpPeHmAB_1_1 * PQH_1_1
   with k1_680 = 250, k2_680 = 2.5
681. R681_1_1: iS1YpPeHmABmm_1_1 [compartment_1_1] + PQ_1_1 [compartment_1_1] <=> iS1YpPeHmAB_1_1 [compartment_1_1] + PQH_1_1 [compartment_1_1]
   rate = k1_681 * iS1YpPeHmABmm_1_1 * PQ_1_1 - k2_681 * iS1YpPeHmAB_1_1 * PQH_1_1
   with k1_681 = 250, k2_681 = 2.5
682. R682_1_1: S2YPeHmABmm_1_1 [compartment_1_1] + PQ_1_1 [compartment_1_1] <=> S2YPeHmAB_1_1 [compartment_1_1] + PQH_1_1 [compartment_1_1]
   rate = k1_682 * S2YPeHmABmm_1_1 * PQ_1_1 - k2_682 * S2YPeHmAB_1_1 * PQH_1_1
   with k1_682 = 250, k2_682 = 2.5
683. R683_1_1: S2YpPeHmABmm_1_1 [compartment_1_1] + PQ_1_1 [compartment_1_1] <=> S2YpPeHmAB_1_1 [compartment_1_1] + PQH_1_1 [compartment_1_1]
   rate = k1_683 * S2YpPeHmABmm_1_1 * PQ_1_1 - k2_683 * S2YpPeHmAB_1_1 * PQH_1_1
   with k1_683 = 250, k2_683 = 2.5
684. R684_1_1: iS2YpPeHmABmm_1_1 [compartment_1_1] + PQ_1_1 [compartment_1_1] <=> iS2YpPeHmAB_1_1 [compartment_1_1] + PQH_1_1 [compartment_1_1]
   rate = k1_684 * iS2YpPeHmABmm_1_1 * PQ_1_1 - k2_684 * iS2YpPeHmAB_1_1 * PQH_1_1
   with k1_684 = 250, k2_684 = 2.5
685. R685_1_1: S3YPeHmABmm_1_1 [compartment_1_1] + PQ_1_1 [compartment_1_1] <=> S3YPeHmAB_1_1 [compartment_1_1] + PQH_1_1 [compartment_1_1]
   rate = k1_685 * S3YPeHmABmm_1_1 * PQ_1_1 - k2_685 * S3YPeHmAB_1_1 * PQH_1_1
   with k1_685 = 250, k2_685 = 2.5
686. R686_1_1: S3YpPeHmABmm_1_1 [compartment_1_1] + PQ_1_1 [compartment_1_1] <=> S3YpPeHmAB_1_1 [compartment_1_1] + PQH_1_1 [compartment_1_1]
   rate = k1_686 * S3YpPeHmABmm_1_1 * PQ_1_1 - k2_686 * S3YpPeHmAB_1_1 * PQH_1_1
   with k1_686 = 250, k2_686 = 2.5
687. R687_1_1: iS3YpPeHmABmm_1_1 [compartment_1_1] + PQ_1_1 [compartment_1_1] <=> iS3YpPeHmAB_1_1 [compartment_1_1] + PQH_1_1 [compartment_1_1]
   rate = k1_687 * iS3YpPeHmABmm_1_1 * PQ_1_1 - k2_687 * iS3YpPeHmAB_1_1 * PQH_1_1
   with k1_687 = 250, k2_687 = 2.5
688. R688_1_1: PQH_1_1 [compartment_1_1] <=> PQ_1_1 [compartment_1_1]
   rate = k1_688 * PQH_1_1 - k2_688 * PQ_1_1
   with k1_688 = 10, k2_688 = 10
689. R689_1_1: S0YPpHAB_1_1 [compartment_1_1] <=> S0YpPHAB_1_1 [compartment_1_1]
   rate = k1_689 * S0YPpHAB_1_1 - k2_689 * S0YpPHAB_1_1
   with k1_689 = 5e+07, k2_689 = 1.7e+06
690. R690_1_1: S0YPpHmAB_1_1 [compartment_1_1] <=> S0YpPHmAB_1_1 [compartment_1_1]
   rate = k1_690 * S0YPpHmAB_1_1 - k2_690 * S0YpPHmAB_1_1
   with k1_690 = 5e+07, k2_690 = 1.7e+06
691. R691_1_1: S0YPpHAmB_1_1 [compartment_1_1] <=> S0YpPHAmB_1_1 [compartment_1_1]
   rate = k1_691 * S0YPpHAmB_1_1 - k2_691 * S0YpPHAmB_1_1
   with k1_691 = 5e+07, k2_691 = 1.7e+06
692. R692_1_1: S0YPpHmAmB_1_1 [compartment_1_1] <=> S0YpPHmAmB_1_1 [compartment_1_1]
   rate = k1_692 * S0YPpHmAmB_1_1 - k2_692 * S0YpPHmAmB_1_1
   with k1_692 = 5e+07, k2_692 = 1.7e+06
693. R693_1_1: S0YPpHABm_1_1 [compartment_1_1] <=> S0YpPHABm_1_1 [compartment_1_1]
   rate = k1_693 * S0YPpHABm_1_1 - k2_693 * S0YpPHABm_1_1
   with k1_693 = 5e+07, k2_693 = 1.7e+06
694. R694_1_1: S0YPpHmABm_1_1 [compartment_1_1] <=> S0YpPHmABm_1_1 [compartment_1_1]
   rate = k1_694 * S0YPpHmABm_1_1 - k2_694 * S0YpPHmABm_1_1
   with k1_694 = 5e+07, k2_694 = 1.7e+06
695. R695_1_1: S0YPpHAmBm_1_1 [compartment_1_1] <=> S0YpPHAmBm_1_1 [compartment_1_1]
   rate = k1_695 * S0YPpHAmBm_1_1 - k2_695 * S0YpPHAmBm_1_1
   with k1_695 = 5e+07, k2_695 = 1.7e+06
696. R696_1_1: S0YPpHmAmBm_1_1 [compartment_1_1] <=> S0YpPHmAmBm_1_1 [compartment_1_1]
   rate = k1_696 * S0YPpHmAmBm_1_1 - k2_696 * S0YpPHmAmBm_1_1
   with k1_696 = 5e+07, k2_696 = 1.7e+06
697. R697_1_1: S0YPpHABmm_1_1 [compartment_1_1] <=> S0YpPHABmm_1_1 [compartment_1_1]
   rate = k1_697 * S0YPpHABmm_1_1 - k2_697 * S0YpPHABmm_1_1
   with k1_697 = 5e+07, k2_697 = 1.7e+06
698. R698_1_1: S0YPpHmABmm_1_1 [compartment_1_1] <=> S0YpPHmABmm_1_1 [compartment_1_1]
   rate = k1_698 * S0YPpHmABmm_1_1 - k2_698 * S0YpPHmABmm_1_1
   with k1_698 = 5e+07, k2_698 = 1.7e+06
699. R699_1_1: S0YPpHAmBmm_1_1 [compartment_1_1] <=> S0YpPHAmBmm_1_1 [compartment_1_1]
   rate = k1_699 * S0YPpHAmBmm_1_1 - k2_699 * S0YpPHAmBmm_1_1
   with k1_699 = 5e+07, k2_699 = 1.7e+06
700. R700_1_1: S0YPpHmAmBmm_1_1 [compartment_1_1] <=> S0YpPHmAmBmm_1_1 [compartment_1_1]
   rate = k1_700 * S0YPpHmAmBmm_1_1 - k2_700 * S0YpPHmAmBmm_1_1
   with k1_700 = 5e+07, k2_700 = 1.7e+06
701. R701_1_1: S1YPpHAB_1_1 [compartment_1_1] <=> S1YpPHAB_1_1 [compartment_1_1]
   rate = k1_701 * S1YPpHAB_1_1 - k2_701 * S1YpPHAB_1_1
   with k1_701 = 5e+07, k2_701 = 1.7e+06
702. R702_1_1: S1YPpHmAB_1_1 [compartment_1_1] <=> S1YpPHmAB_1_1 [compartment_1_1]
   rate = k1_702 * S1YPpHmAB_1_1 - k2_702 * S1YpPHmAB_1_1
   with k1_702 = 5e+07, k2_702 = 1.7e+06
703. R703_1_1: S1YPpHAmB_1_1 [compartment_1_1] <=> S1YpPHAmB_1_1 [compartment_1_1]
   rate = k1_703 * S1YPpHAmB_1_1 - k2_703 * S1YpPHAmB_1_1
   with k1_703 = 5e+07, k2_703 = 1.7e+06
704. R704_1_1: S1YPpHmAmB_1_1 [compartment_1_1] <=> S1YpPHmAmB_1_1 [compartment_1_1]
   rate = k1_704 * S1YPpHmAmB_1_1 - k2_704 * S1YpPHmAmB_1_1
   with k1_704 = 5e+07, k2_704 = 1.7e+06
705. R705_1_1: S1YPpHABm_1_1 [compartment_1_1] <=> S1YpPHABm_1_1 [compartment_1_1]
   rate = k1_705 * S1YPpHABm_1_1 - k2_705 * S1YpPHABm_1_1
   with k1_705 = 5e+07, k2_705 = 1.7e+06
706. R706_1_1: S1YPpHmABm_1_1 [compartment_1_1] <=> S1YpPHmABm_1_1 [compartment_1_1]
   rate = k1_706 * S1YPpHmABm_1_1 - k2_706 * S1YpPHmABm_1_1
   with k1_706 = 5e+07, k2_706 = 1.7e+06
707. R707_1_1: S1YPpHAmBm_1_1 [compartment_1_1] <=> S1YpPHAmBm_1_1 [compartment_1_1]
   rate = k1_707 * S1YPpHAmBm_1_1 - k2_707 * S1YpPHAmBm_1_1
   with k1_707 = 5e+07, k2_707 = 1.7e+06
708. R708_1_1: S1YPpHmAmBm_1_1 [compartment_1_1] <=> S1YpPHmAmBm_1_1 [compartment_1_1]
   rate = k1_708 * S1YPpHmAmBm_1_1 - k2_708 * S1YpPHmAmBm_1_1
   with k1_708 = 5e+07, k2_708 = 1.7e+06
709. R709_1_1: S1YPpHABmm_1_1 [compartment_1_1] <=> S1YpPHABmm_1_1 [compartment_1_1]
   rate = k1_709 * S1YPpHABmm_1_1 - k2_709 * S1YpPHABmm_1_1
   with k1_709 = 5e+07, k2_709 = 1.7e+06
710. R710_1_1: S1YPpHmABmm_1_1 [compartment_1_1] <=> S1YpPHmABmm_1_1 [compartment_1_1]
   rate = k1_710 * S1YPpHmABmm_1_1 - k2_710 * S1YpPHmABmm_1_1
   with k1_710 = 5e+07, k2_710 = 1.7e+06
711. R711_1_1: S1YPpHAmBmm_1_1 [compartment_1_1] <=> S1YpPHAmBmm_1_1 [compartment_1_1]
   rate = k1_711 * S1YPpHAmBmm_1_1 - k2_711 * S1YpPHAmBmm_1_1
   with k1_711 = 5e+07, k2_711 = 1.7e+06
712. R712_1_1: S1YPpHmAmBmm_1_1 [compartment_1_1] <=> S1YpPHmAmBmm_1_1 [compartment_1_1]
   rate = k1_712 * S1YPpHmAmBmm_1_1 - k2_712 * S1YpPHmAmBmm_1_1
   with k1_712 = 5e+07, k2_712 = 1.7e+06
713. R713_1_1: S2YPpHAB_1_1 [compartment_1_1] <=> S2YpPHAB_1_1 [compartment_1_1]
   rate = k1_713 * S2YPpHAB_1_1 - k2_713 * S2YpPHAB_1_1
   with k1_713 = 1.18e+07, k2_713 = 3.95e+06
714. R714_1_1: S2YPpHmAB_1_1 [compartment_1_1] <=> S2YpPHmAB_1_1 [compartment_1_1]
   rate = k1_714 * S2YPpHmAB_1_1 - k2_714 * S2YpPHmAB_1_1
   with k1_714 = 1.18e+07, k2_714 = 3.95e+06
715. R715_1_1: S2YPpHAmB_1_1 [compartment_1_1] <=> S2YpPHAmB_1_1 [compartment_1_1]
   rate = k1_715 * S2YPpHAmB_1_1 - k2_715 * S2YpPHAmB_1_1
   with k1_715 = 1.18e+07, k2_715 = 3.95e+06
716. R716_1_1: S2YPpHmAmB_1_1 [compartment_1_1] <=> S2YpPHmAmB_1_1 [compartment_1_1]
   rate = k1_716 * S2YPpHmAmB_1_1 - k2_716 * S2YpPHmAmB_1_1
   with k1_716 = 1.18e+07, k2_716 = 3.95e+06
717. R717_1_1: S2YPpHABm_1_1 [compartment_1_1] <=> S2YpPHABm_1_1 [compartment_1_1]
   rate = k1_717 * S2YPpHABm_1_1 - k2_717 * S2YpPHABm_1_1
   with k1_717 = 1.18e+07, k2_717 = 3.95e+06
718. R718_1_1: S2YPpHmABm_1_1 [compartment_1_1] <=> S2YpPHmABm_1_1 [compartment_1_1]
   rate = k1_718 * S2YPpHmABm_1_1 - k2_718 * S2YpPHmABm_1_1
   with k1_718 = 1.18e+07, k2_718 = 3.95e+06
719. R719_1_1: S2YPpHAmBm_1_1 [compartment_1_1] <=> S2YpPHAmBm_1_1 [compartment_1_1]
   rate = k1_719 * S2YPpHAmBm_1_1 - k2_719 * S2YpPHAmBm_1_1
   with k1_719 = 1.18e+07, k2_719 = 3.95e+06
720. R720_1_1: S2YPpHmAmBm_1_1 [compartment_1_1] <=> S2YpPHmAmBm_1_1 [compartment_1_1]
   rate = k1_720 * S2YPpHmAmBm_1_1 - k2_720 * S2YpPHmAmBm_1_1
   with k1_720 = 1.18e+07, k2_720 = 3.95e+06
721. R721_1_1: S2YPpHABmm_1_1 [compartment_1_1] <=> S2YpPHABmm_1_1 [compartment_1_1]
   rate = k1_721 * S2YPpHABmm_1_1 - k2_721 * S2YpPHABmm_1_1
   with k1_721 = 1.18e+07, k2_721 = 3.95e+06
722. R722_1_1: S2YPpHmABmm_1_1 [compartment_1_1] <=> S2YpPHmABmm_1_1 [compartment_1_1]
   rate = k1_722 * S2YPpHmABmm_1_1 - k2_722 * S2YpPHmABmm_1_1
   with k1_722 = 1.18e+07, k2_722 = 3.95e+06
723. R723_1_1: S2YPpHAmBmm_1_1 [compartment_1_1] <=> S2YpPHAmBmm_1_1 [compartment_1_1]
   rate = k1_723 * S2YPpHAmBmm_1_1 - k2_723 * S2YpPHAmBmm_1_1
   with k1_723 = 1.18e+07, k2_723 = 3.95e+06
724. R724_1_1: S2YPpHmAmBmm_1_1 [compartment_1_1] <=> S2YpPHmAmBmm_1_1 [compartment_1_1]
   rate = k1_724 * S2YPpHmAmBmm_1_1 - k2_724 * S2YpPHmAmBmm_1_1
   with k1_724 = 1.18e+07, k2_724 = 3.95e+06